Reaction class: C1b-C1c:*-O1a:C1a+C1z-C1a+C1z; C2x-C1x:*-*:C1x+C2x-C1x+C1x; C2x-C1x:*-*:C1z+C2x-C1z+C1x
KEGG reaction class RC02028 (atom-type changes at the reaction centre, the different atoms and the matched atoms)

Substrate-product pairs:
  Tabersonine / Minovincinine

Reactions:
  Tabersonine <=> Minovincinine (R05869)

Pathways:
  Indole alkaloid biosynthesis (rn00901)
  Biosynthesis of secondary metabolites (rn01110)
